Reaction: GDP-alpha-D-mannose (MNXM1104188) + alpha-D-glucose 1-phosphate (MNXM1364214) = alpha-D-mannose 1-phosphate (MNXM1106057) + GDP-alpha-D-glucose (MNXM731345)
Mass and charge balanced.
Compounds:
- GDP-alpha-D-mannose (MNXM1104188; chebi:57527), C16H23N5O16P2, charge -2, SMILES NC1=NC2=C(N=CN2[C@@H]2O[C@H](COP(=O)([O-])OP(=O)([O-])O[C@H]3O[C@H](CO)[C@@H](O)[C@H](O)[C@@H]3O)[C@@H](O)[C@H]2O)C(=O)N1
- alpha-D-glucose 1-phosphate (MNXM1364214; chebi:58601), C6H11O9P, charge -2, SMILES O=P([O-])([O-])O[C@H]1O[C@H](CO)[C@@H](O)[C@H](O)[C@H]1O
- alpha-D-mannose 1-phosphate (MNXM1106057; chebi:58409), C6H11O9P, charge -2, SMILES O=P([O-])([O-])O[C@H]1O[C@H](CO)[C@@H](O)[C@H](O)[C@@H]1O
- GDP-alpha-D-glucose (MNXM731345; chebi:62230), C16H23N5O16P2, charge -2, SMILES NC1=NC2=C(N=CN2[C@@H]2O[C@H](COP(=O)([O-])OP(=O)([O-])O[C@H]3O[C@H](CO)[C@@H](O)[C@H](O)[C@H]3O)[C@@H](O)[C@H]2O)C(=O)N1

The same reaction in each source database:
- KEGG: GDP-glucose + D-Mannose 1-phosphate <=> D-Glucose 1-phosphate + GDP-mannose
- MetaCyc: GDP-alpha-D-glucose + alpha-D-mannose 1-phosphate => alpha-D-glucopyranose 1-phosphate + GDP-alpha-D-mannose
- Rhea: GDP-alpha-D-glucose + alpha-D-mannose 1-phosphate = alpha-D-glucose 1-phosphate + GDP-alpha-D-mannose

Names: GDP-alpha-D-glucose:hexose 1-phosphate guanylyltransferase; GDP-L-galactose/GDP-D-glucose: hexose 1-phosphate guanylyltransferase
EC numbers: 2.7.7.69 (GDP-L-galactose/GDP-D-glucose: hexose 1-phosphate guanylyltransferase)
Source identifiers: KEGG R12607, MetaCyc RXN-22065, Rhea 66032
MetaNetX MNXR194541
